fructose-1,6-bisphosphatase II
KEGG ortholog K02446
Symbol: glpX
EC: 3.1.3.11

## Reactions catalysed
* D-Fructose 1,6-bisphosphate + H2O <=> D-Fructose 6-phosphate + Orthophosphate (R00762)
* beta-D-Fructose 1,6-bisphosphate + H2O <=> beta-D-Fructose 6-phosphate + Orthophosphate (R04780)

## Pathways
* Glycolysis / Gluconeogenesis (map00010)
* Pentose phosphate pathway (map00030)
* Fructose and mannose metabolism (map00051)
* Methane metabolism (map00680)
* Carbon fixation in photosynthetic organisms (map00710)
* Metabolic pathways (map01100)
* Biosynthesis of secondary metabolites (map01110)
* Microbial metabolism in diverse environments (map01120)
* Carbon metabolism (map01200)

## Modules
* Gluconeogenesis, oxaloacetate => fructose-6P (M00003)
* Reductive pentose phosphate cycle (Calvin cycle) (M00165)

## Functional classification
* Enzymes > 3. Hydrolases > 3.1  Acting on ester bonds > 3.1.3  Phosphoric-monoester hydrolases > 3.1.3.11  fructose-bisphosphatase

## Genes in model organisms
* Escherichia coli K-12 MG1655: yggF, glpX
* Bacillus subtilis subsp. subtilis 168: glpX
* Mycobacterium tuberculosis H37Rv: glpX

## Cross-references
* COG: COG1494
* GO: 0042132

## References
* Truniger V et al. Molecular analysis of the glpFKX regions of Escherichia coli and Shigella flexneri. J Bacteriol 174:6981-91 (1992) PMID:1400248
* Donahue JL et al. Purification and characterization of glpX-encoded fructose 1, 6-bisphosphatase, a new enzyme of the glycerol 3-phosphate regulon of Escherichia coli. J Bacteriol 182:5624-7 (2000) doi:10.1128/JB.182.19.5624-5627.2000
* Brown G et al. Structural and biochemical characterization of the type II fructose-1,6-bisphosphatase GlpX from Escherichia coli. J Biol Chem 284:3784-92 (2009) doi:10.1074/jbc.M808186200
